RDS2 (SGD:S000006054)
Organism: Saccharomyces cerevisiae S288C
Type: Gene Ontology causal activity model

Annotated activities:
- RDS2 has DNA-binding transcription activator activity, RNA polymerase II-specific [mutant phenotype: PMID 17875938]
- RDS2 has RNA polymerase II cis-regulatory region sequence-specific DNA binding [direct assay: PMID 17875938]
- RDS2 acts in negative regulation of transcription by RNA polymerase II [mutant phenotype: PMID 17875938]
- RDS2 acts in positive regulation of transcription by RNA polymerase II (part of positive regulation of gluconeogenesis) [mutant phenotype: PMID 17875938]
- RDS2 acts in cellular response to xenobiotic stimulus [mutant phenotype: PMID 11943786]
- RDS2 acts in positive regulation of transcription by RNA polymerase II [mutant phenotype: PMID 11943786]
- RDS2 has sequence-specific DNA binding [high throughput direct assay: PMID 19111667]
- RDS2 has zinc ion binding [automatically integrated combinatorial: PMID 30358795]
Other statements:
- RDS2 (located in cytoplasm) [high throughput direct assay: PMID 14562095]
- RDS2 (located in nucleus) [high throughput direct assay: PMID 14562095]